stomatal closure-related actin-binding protein
KEGG ortholog K26540
Symbol: SCAB

[Functional classification]
  KEGG Orthology (KO) > Brite Hierarchies > Protein families: signaling and cellular processes > Cytoskeleton proteins
  Cytoskeleton proteins > Eukaryotic cytoskeleton proteins > Actin filaments / Microfilaments > Actin-binding proteins > Others

[Genes in model organisms]
  Arabidopsis thaliana (thale cress): SCAB1, AT2G40820, AT3G56480
  Oryza sativa japonica (Japanese rice): 4327548

[References]
  Zhao Y et al. The plant-specific actin binding protein SCAB1 stabilizes actin filaments and regulates stomatal movement in Arabidopsis. Plant Cell 23:2314-30 (2011) doi:10.1105/tpc.111.086546
